MNXR101033: Cysteate transport via ABC system

Reaction: H(+) (MNXM1) [side 1] + ADP (MNXM40333) [side 1] + L-cysteate (MNXM713) [side 1] + phosphate (MNXM9) [side 1] = ATP (MNXM3) [side 1] + L-cysteate (MNXM713) [side 2] + H2O (WATER) [side 1]
Mass and charge balanced. Transport between compartments.

The same reaction in each source database:
- BiGG LCYSTabc (Cysteate transport via ABC system): ADP C10H12N5O10P2 [cytosol] + H+ [cytosol] + Phosphate [cytosol] + L-Cysteate [cytosol] = ATP C10H12N5O13P3 [cytosol] + H2O H2O [cytosol] + L-Cysteate [extracellular]
- BiGG LCYSTabcpp (L-cysteate transport via ABC system (periplasm)): ADP C10H12N5O10P2 [cytosol] + H+ [cytosol] + Phosphate [cytosol] + L-Cysteate [cytosol] = ATP C10H12N5O13P3 [cytosol] + H2O H2O [cytosol] + L-Cysteate [periplasm]
- ModelSEED rxn05599 (cysteate transport via ABC system; LCYSTabc): H2O [inside] + ATP [inside] + L-Cysteate [outside] = ADP [inside] + Phosphate [inside] + H+ [inside] + L-Cysteate [inside]
- VMH LCYSTabc: Water [cytosol] + ATP [cytosol] + L-cysteate(1-) [extracellular] => h [cytosol] + ADP [cytosol] + hydrogenphosphate [cytosol] + L-cysteate(1-) [cytosol]
- VMH LCYSTabcpp: Water [cytosol] + ATP [cytosol] + L-cysteate(1-) [periplasm] => h [cytosol] + ADP [cytosol] + hydrogenphosphate [cytosol] + L-cysteate(1-) [cytosol]
